Ortholog: conserved oligomeric Golgi complex subunit 2
KEGG ortholog K20289
Symbol: COG2

[Diseases]
- Congenital disorders of glycosylation type II (H00119)

[Functional classification]
- KEGG Orthology (KO) > Brite Hierarchies > Protein families: genetic information processing > Membrane trafficking
- Membrane trafficking > Endosome - Golgi transport > Tethering complex > Conserved oligomeric Golgi (COG) complex

[Genes in model organisms]
- Homo sapiens (human): COG2
- Mus musculus (house mouse): Cog2
- Drosophila melanogaster (fruit fly): Cog2
- Caenorhabditis elegans (nematode): cogc-2
- Arabidopsis thaliana (thale cress): AT4G24840
- Rattus norvegicus (rat): Cog2
- Danio rerio (zebrafish): cog2
- Oryza sativa japonica (Japanese rice): 4334786

[References]
- Loh E and Hong W. Sec34 is implicated in traffic from the endoplasmic reticulum to the Golgi and exists in a complex with GTC-90 and ldlBp. J Biol Chem 277:21955-61 (2002) doi:10.1074/jbc.M202326200
